CDX2 (caudal type homeobox 2)
Signalling relations curated in SPIKE. Organism: Homo sapiens.

Upstream: MIR181C inhibits (-) CDX2. Luciferase activity assay [Ji 2009, PMID 19585654]
Upstream: MIR181D inhibits (-) CDX2. Luciferase activity assay [Ji 2009, PMID 19585654]
Upstream: FOXM1 regulates (effect not stated) CDX2 by transcription regulation [Kalinichenko 2004, PMID 15082532] [Ye 1997, PMID 9032290]
Downstream: CDX2 activates (+) CDX4 by transcription regulation [Savory 2011, PMID 20933081]